MNXR206852: reaction in the MetaNetX namespace

Reaction: Sulfathiazole (MNXM1108502) [side 1] = Sulfathiazole (MNXM1108502) [side 2]
Mass and charge balanced. Transport between compartments.
Compounds:
- Sulfathiazole (MNXM1108502; seedM:cpd08045), C9H8N3O2S2, charge -1, SMILES NC1=CC=C(S(=O)(=O)[N-]C2=NC=CS2)C=C1

The same reaction in each source database:
- VMH SFTZte: Sulfathiazole [cytosol] => Sulfathiazole [extracellular]
- VMH SFTZtepp: Sulfathiazole [cytosol] => Sulfathiazole [periplasm]
- VMH SFTZtex: Sulfathiazole [extracellular] => Sulfathiazole [periplasm]
